Organism: Lactobacillus fermentum IFO 3956
Source: RegPrecise 3
Regulator type: RNA regulatory element
Size: 2 genes in 1 operons
Method: comparative genomics reconstruction; positions are relative to the first gene's start codon

Regulated operons:
Operon rplJ-rplL
  Element: GATTAAATATGACTC... at -148 (score 68.1)
  rplJ (LAF_0271): 50S ribosomal protein L10
  rplL (LAF_0272): LSU ribosomal protein L7/L12 (P1/P2)

Regulon: L10_leader regulon
Biological process: Ribosome biogenesis
Regulator family: RF00557
Regulog: L10_leader - Lactobacillaceae
